Pathway figure: IL-15 and N-803 for HIV Cure Approaches
Paper: IL-15 and N-803 for HIV Cure Approaches. J. Natalie Howard, et al. Viruses. 2023 Sep;15(9):1912. PMC10537516, F1
Text mining of the figure suggests these Homo sapiens genes: IL15RA, SOCS3, JAK1, JAK3, PTPN1, PTPN2, PIAS3

Caption: Signaling of IL-15 and N-803. IL-15 and N-803 signal through the same JAK/STAT pathway, resulting in activated STAT dimers binding to promoters and inducing gene transcription. Adapted from “Cytokine Signaling through the JAK/STAT pathway” (2023). Created with BioRender.com.
